ITGAE
Organism: Homo sapiens
Protein name: Integrin alpha-E

Ligands in cell-cell communication lists:
- CDH1 (Cadherin-1): listed by CellTalkDB, ConnectomeDB2025, EMBRACE (via LIANA), HPMR (via LIANA), LRdb, NicheNet v1, NicheNet v2, OmniPath ligrecextra, Ramilowski 2015, Raredon 2019, connectomeDB2020, iTALK; plasma membrane ligand; literature supported; stimulation; Cell-cell adhesion; PMID 7969453, 12434297, 9233649, 9425167
- ITGB7 (Integrin beta-7): listed by NicheNet v1; predicted